Chlorpyrifos
Lithobates pipiens, Comparative Toxicogenomics Database, MeSH D004390

Effects on cell and tissue processes:
- Chlorpyrifos results in decreased brain morphogenesis, in Body Regions (PMID 26169394)
- Chlorpyrifos results in increased negative regulation of multicellular organism growth, in Body Regions (PMID 26169394)
